Pathway figure: Illustration of Wnt signaling cascades
Paper: Distinct Roles of Wnt/β-Catenin Signaling in the Pathogenesis of Chronic Obstructive Pulmonary Disease and Idiopathic Pulmonary Fibrosis. Juan Shi, et al. Mediators Inflamm. 2017;2017:3520581. PMC5447271, F1
Text mining of the figure suggests these Homo sapiens genes: LRP5, RP6, AXIN1, GSK3B, APC, CTNNB1, NLK

Caption: Illustration of Wnt signaling cascades. Based on the dependence of β-catenin, Wnt signaling can be classified as β-catenin-dependent Wnt signaling pathway (canonical Wnt signaling pathway) and β-catenin-independent Wnt signaling pathway (noncanonical Wnt signaling pathway). In canonical Wnt signaling pathway, in the absence of Wnt ligand(s), cytoplasmic β-catenin is targeted for phosphorylation by a multiprotein complex comprised of Axin, adenomatous polyposis coli (APC), glycogen synthase kinase 3β (GSK3β), and casein kinase 1α (CK1α). The phosphorylated form of β-catenin is recognized by an E3 ubiquitin ligase (β-TrCP) and then targeted for proteosomal degradation, resulting in low cytosolic levels (left panel); in the presence of Wnt ligand(s), Wnt ligand binds to a FZD and LRP coreceptors, which triggers a signaling cascade by activating Dvl. The activated Dvl inhibits GSK3β, which destroys the stability of the multiprotein complex and accordingly leads to the intracellular accumulation of cytosolic β-catenin. The stable and active β-catenin then translocates into the nucleus, in which it acts as a transcriptional coactivator with TCF/LEF to activate Wnt-responsive target genes (left panel). In a noncanonical Wnt signaling pathway, Wnt ligand (such as the Wnt5a, a typical noncanonical Wnt) binds to its receptor (FZD) and coreceptor (Ror1/2) and triggers noncanonical signaling cascades, which include the Wnt/calcium (Ca2+) and Wnt/planar cell polarity (PCP) pathways. In the Wnt/Ca2+pathway (left panel), Wnt protein binds to FZD and Ror2 receptor and leads to activated G proteins, resulting in enhanced intracellular calcium level or decreased cGMP; the calcium/calmodulin-dependent protein kinase II (CaMKII) or protein kinase C (PKC) was then activated. In the Wnt/PCP pathway (right panel), the Wnt ligand binds to a FZD receptor on the cell surface, followed by activating Rho/Rac small GTPase and Jun N-terminal kinase (JNK) to assist with cytoskeletal organization and gene expression (right panel).
